Signifcantly altered metabolic genes in response to hypoxanthine deprivation

Organism: Plasmodium falciparum 3D7
Source: Malaria Parasite Metabolic Pathways (MPMP)

Category: Genetic Information Processing > Translation

Proteins in the map:
- PF3D7_1218600: arginine-tRNA ligase; arginyl-tRNA synthetase
- PF3D7_0925300: proline--tRNA ligase, putative
- PF3D7_1213800: prolyl-tRNA synthetase proline--tRNA ligase
- PF3D7_0102900
- PF3D7_0211800
- PF3D7_0509600
- PF3D7_0514300: aspartate--tRNA ligase, putative
- PF3D7_1357200: glutamate--tRNA ligase
- PF3D7_1331700: glutamine--tRNA ligase, putative
- PF3D7_1349200: glutamate--tRNA ligase, putative
- PF3D7_1420400: glycine--tRNA ligase
- PF3D7_0828200
- PF3D7_1332900: isoleucine--tRNA ligase, putative
- PF3D7_1461900: valine--tRNA ligase, putative
- PF3D7_0311200
- PF3D7_0622800: leucine--tRNA ligase, putative
- PF3D7_1350100
- PF3D7_1416800: lysine--tRNA ligase, putative
- PF3D7_1005000: methionine--tRNA ligase, putative
- PF3D7_1034900
- PF3D7_0807900: tyrosine--tRNA ligase
- PF3D7_1104000: phenylalanine--tRNA ligase beta subunit
- PF3D7_1117500: tyrosine--tRNA ligase
- PF3D7_1336900
- PF3D7_0109800: phenylalanyl-tRNA synthetase alpha subunit
- PF3D7_0603700
- PF3D7_1232000: phenylalanine--tRNA ligase
- PF3D7_0717700: serine--tRNA ligase, putative
- PF3D7_1216000: serine--tRNA ligase, putative
- PF3D7_1015200: cysteine--tRNA ligase, putative
- PF3D7_1126000: threonine--tRNA ligase
- PF3D7_1367700: alanine--tRNA ligase
- PF3D7_1445100: histidine--tRNA ligase, putative
- PF3D7_0918000: glideosome-associated protein 50 secreted acid phosphatase
- PF3D7_0831800: histidine-rich protein II
- PF3D7_1115300: falcipain 2' cysteine proteinase falcipain 2b
- PF3D7_1115400: cysteine proteinase falcipain 3
- PF3D7_1115700: cysteine proteinase falcipain 2a falcipain 2
- PF3D7_1407900: plasmepsin I
- PF3D7_1408000: plasmepsin II
- PF3D7_1357900: pyrroline-5-carboxylate reductase, putative
- PF3D7_0608800: ornithine aminotransferase
- PF3D7_0906500: arginase
- PF3D7_0802000: glutamate dehydrogenase, putative
- PF3D7_1416500: NADP-specific glutamate dehydrogenase
- PF3D7_0815900: dihydrolipoyl dehydrogenase, apicoplast
- PF3D7_1365500: glycine cleavage system T protein, putative aminomethyltransferase, mitochondrial, putative
- PF3D7_1033100: S-adenosylmethionine decarboxylase/ornithine decarboxylase
- PF3D7_0520900: S-adenosyl-L-homocysteine hydrolase adenosylhomocysteinase
- PF3D7_0922200: S-adenosylmethionine synthetase
- PF3D7_0926700: glutamine-dependent NAD(+) synthetase, putative
- PF3D7_1129000
- PF3D7_0318800: triosephosphate isomerase, putative
- PF3D7_1453800: glucose-6-phosphate dehydrogenase-6-phosphogluconolactonase
- PF3D7_1454700: 6-phosphogluconate dehydrogenase, decarboxylating, putative
- PF3D7_0610800
- PF3D7_1219900: ribulose-phosphate 3-epimerase, putative
- PF3D7_1012500: phosphoglucomutase, putative
- PF3D7_1037100: pyruvate kinase 2, pyrkii
- PF3D7_1342800
- PF3D7_1426700: phosphoenolpyruvate carboxylase
- PF3D7_1029600: adenosine deaminase
- PF3D7_0513300
- PF3D7_0206700: adenylosuccinate lyase
- PF3D7_1354500: adenylosuccinate synthetase
- PF3D7_1360500: guanylyl cyclase beta
- PF3D7_1138400: guanylyl cyclase alfa Gca
- PF3D7_1127100: deoxyuridine 5'-triphosphate nucleotidohydrolase dUTP pyrophosphatase
- PF3D7_1349400: cytidine and deoxycytidylate deaminase, putative
- PF3D7_1251300: thymidylate kinase
- PF3D7_1366500: nucleoside diphosphate kinase
- PF3D7_0605600: nucleoside diphosphate kinase, putative
- PF3D7_1015800: ribonucleoside-diphosphate reductase small chain, putative
- PF3D7_1405600: ribonucleoside-diphosphate reductase small chain, putative
- PF3D7_1437200: ribonucleoside-diphosphate reductase large subunit, putative
- PF3D7_1321500
- PF3D7_1321600: cGMP-specific 3',5'-cyclic phosphodiesterase gamma, putative
- PF3D7_1012400: hypoxanthine-guanine phosphoribosyltransferase
- PF3D7_1470500: cgmp-specific 3',5'-cyclic phosphodiesterase delta, putative
- PF3D7_1206100
- PF3D7_1209500: cGMP-specific 3',5'-cyclic phosphodiesterase alpha
- PF3D7_1343000: phosphoethanolamine N-methyltransferase
- PF3D7_1318200: glycerol-3-phosphate 1-O-acyltransferase, putative
- PF3D7_1444300: 1-acyl-sn-glycerol-3-phosphate acyltransferase, putative
- PF3D7_1471400: diacylglycerol kinase, putative
- PF3D7_0930500: diacylglycerol kinase, putative
- PF3D7_1337200: 1-deoxy-D-xylulose 5-phosphate synthase
- PF3D7_1022800: 4-hydroxy-3-methylbut-2-en-1-yl diphosphate synthase (ferredoxin), putative
- PF3D7_1467300: 1-deoxy-D-xylulose 5-phosphate reductoisomerase
- PF3D7_0104400
- PF3D7_0106900
- PF3D7_0209300
- PF3D7_0503100: 4-diphosphocytidyl-2-C-methyl-D-erythritol kinase, putative
- PF3D7_1401800: choline kinase
- PF3D7_0820200: phosphatidylglycerophosphate synthase
- PF3D7_1124600: ethanolamine kinase
- PF3D7_1409900: cytidine diphosphate-diacylglycerol synthase
- PF3D7_1128400: geranylgeranyl pyrophosphate synthase, putative
- PF3D7_0322300: diacylglycerol O-acyltransferase
- PF3D7_1212500: glycerol-3-phosphate 1-O-acyltransferase
- PF3D7_0512200: glutathione synthetase
- PF3D7_0918900: gamma-glutamylcysteine synthetase
- PF3D7_0814900: superoxide dismutase [Fe]
- PF3D7_1438900: thioredoxin peroxidase 1
- PF3D7_0623500: superoxide dismutase [Fe]
- PF3D7_1212000: glutathione peroxidase-like thioredoxin peroxidase
- PF3D7_1215000: thioredoxin peroxidase 2
- PF3D7_1419800: glutathione reductase
- PF3D7_0923800
- PF3D7_0204500: aspartate transaminase
- PF3D7_1246100
- PF3D7_1431600: succinyl-CoA ligase [ADP-forming] subunit beta
- PF3D7_0704700: phosphopantetheine adenylyltransferase, putative
- PF3D7_1102400: phosphopantothenate-cysteine ligase, putative
- PF3D7_1420600: pantothenate kinase 1
- PF3D7_1437400: pantothenate kinase 2
- PF3D7_1443700: dephospho-CoA kinase
- PF3D7_0412300
- PF3D7_0417200
- PF3D7_1327600: nicotinamide/nicotinic acid mononucleotide adenylyltransferase
- PF3D7_1453500: NAD(P) transhydrogenase, putative, nth
- PF3D7_0320500: nicotinamidase, putative
- PF3D7_0629100
- PF3D7_1364900
- PF3D7_1028100: protoporphyrinogen oxidase
- PF3D7_1142400: coproporphyrinogen-III oxidase HemF
- PF3D7_1440300: delta-aminolevulinic acid dehydratase porphobilinogen synthase, HemB
- PF3D7_0607300: uroporphyrinogen III decarboxylase
- PF3D7_1209600: porphobilinogen deaminase
- PF3D7_1359100: riboflavin kinase, putative
- PF3D7_1015000: FAD synthetase, putative
- PF3D7_0206400
- PF3D7_0623000: chorismate synthase
- PF3D7_0924300: thiamine pyrophosphokinase
- PF3D7_0724300
- PF3D7_0815300: FAD-dependent monooxygenase, putative
- PF3D7_0204900: 2-methoxy-6-polyprenyl-1,4-benzoquinol methylase, mitochondrial, putative
- PF3D7_0607500
- PF3D7_1308200: carbamoyl phosphate synthetase
- PF3D7_1456100: serine hydroxymethyltransferase
- PF3D7_1235600: serine hydroxymethyltransferase
- PF3D7_1442300: tRNA import protein tRIP
- PF3D7_0112200
- PF3D7_0824400: nucleoside transporter 2, NT2
- PF3D7_1347200: nucleoside transporter 1, NT1
- PF3D7_1469400: nucleoside transporter 3, putative, NT3
- PF3D7_0103200
- PF3D7_1104800: metabolite/drug transporter, putative
- PF3D7_1132500: amino acid transporter, putative
- PF3D7_0209600
- PF3D7_0515500: gametogenesis essential protein 1, putative, gep1
- PF3D7_0629500: amino acid transporter aat1
- PF3D7_1208400: amino acid transporter, putative
- PF3D7_1231400: membrane protein icm1
- PF3D7_0508300
- PF3D7_0530200: phosphoenolpyruvate/phosphate translocator, PPT
- PF3D7_0823900: dicarboxylate/tricarboxylate carrier, DTC
- PF3D7_1241600: S-adenosylmethionine mitochondrial carrier protein, SAMC
- PF3D7_1310000: ATP synthase subunit o, mitochondrial, putative
- PF3D7_0705900: ATP synthase subunit C, putative
- PF3D7_0715500: ATP synthase subunit epsilon, mitochondrial, putative
- PF3D7_1147700: ATP synthase subunit delta, mitochondrial, putative
- PF3D7_1311300: ATP synthase subunit gamma, mitochondrial
- PF3D7_0217100: ATP synthase subunit alpha, mitochondrial
- PF3D7_1235700: ATP synthase subunit beta, mitochondrial
- PF3D7_1232200: dihydrolipoyl dehydrogenase, mitochondrial
- PF3D7_0616800: malate:quinone oxidoreductase, putative
- PF3D7_1020800: dihydrolipoamide acyltransferase component E2
- PF3D7_1124500: pyruvate dehydrogenase E1 component subunit alpha
- PF3D7_1446400: pyruvate dehydrogenase E1 component subunit beta
- PF3D7_0303700: lipoamide acyltransferase component of branched-chain alpha-keto acid dehydrogenase complex
- PF3D7_0927800: COX5B cytochrome c oxidase subunit 5B, putative
- PF3D7_0928000: COX6b cytochrome c oxidase subunit 6B, putative
- PF3D7_1114800: glycerol-3-phosphate dehydrogenase, putative
- PF3D7_1034400: flavoprotein subunit of succinate dehydrogenase
- PF3D7_1426900: cytochrome b-c1 complex subunit 6, putative
- PF3D7_1430900
- PF3D7_1435000: cytochrome c oxidase assembly protein cox15
- PF3D7_1439400: cytochrome b-c1 complex subunit Rieske, putative
- PF3D7_1475300: COX11 cytochrome c oxidase assembly protein putative
- PF3D7_1022500
- PF3D7_0820700: 2-oxoglutarate dehydrogenase E1 component
- PF3D7_1312600: 2-oxoisovalerate dehydrogenase subunit alpha, mitochondrial, putative
- PF3D7_1342100: aconitate hydratase
- PF3D7_1345700: isocitrate dehydrogenase [NADP], mitochondrial
- PF3D7_1320800: dihydrolipoyllysine-residue succinyltransferase component of 2-oxoglutarate dehydrogenase complex
- PF3D7_0618500: malate dehydrogenase
- PF3D7_0927300: fumarate hydratase
- mal_mito_2: COX 1 cytochrome c oxidase subunit I
